A compound

Properties
Formula: C16H24N2O14P2
Exact mass: 530.0703
Mol weight: 530.3143

Name of this compound: dTDP-2,6-dideoxy-L-erythro-hexos-3-ulose
KEGG compound C11932
Also called: dTDP 1-ester with 2,6-dideoxy-L-erythro-hexopyranos-3-ulose

Cross-references
PubChem: 14093
ChEBI: 29717
3DMET: B05575
NIKKAJI: J2.777.844E
